RHEA:12040: 3-(imidazol-5-yl)lactate dehydrogenase

Enzyme classification: EC 1.1.1.111, 3-(imidazol-5-yl)lactate dehydrogenase
Equation: (S)-3-(imidazol-5-yl)lactate + NADP(+) = 3-(imidazol-5-yl)pyruvate + NADPH + H(+)
Left side:
- (S)-3-(imidazol-5-yl)lactate: CHEBI:57752; formula C6H7N2O3, charge -1; SMILES O=C([O-])[C@@H](O)Cc1cnc[nH]1
- NADP(+) [NADP(3−)]: CHEBI:58349; formula C21H25N7O17P3, charge -3; SMILES NC(=O)c1ccc[n+]([C@@H]2O[C@H](COP(=O)([O-])OP(=O)([O-])OC[C@H]3O[C@@H](n4cnc5c(N)ncnc54)[C@H](OP(=O)([O-])[O-])[C@@H]3O)[C@@H](O)[C@H]2O)c1
Right side:
- 3-(imidazol-5-yl)pyruvate: CHEBI:58133; formula C6H5N2O3, charge -1; SMILES O=C([O-])C(=O)Cc1cnc[nH]1
- NADPH [NADPH(4−)]: CHEBI:57783; formula C21H26N7O17P3, charge -4; SMILES NC(=O)C1=CN([C@@H]2O[C@H](COP(=O)([O-])OP(=O)([O-])OC[C@H]3O[C@@H](n4cnc5c(N)ncnc54)[C@H](OP(=O)([O-])[O-])[C@@H]3O)[C@@H](O)[C@H]2O)C=CC1
- H(+) [hydron]: CHEBI:15378; formula H, charge 1; SMILES [H+]
Reaction SMILES (left to right): O=C([O-])[C@@H](O)CC1=CN=CN1.NC(=O)C1=CC=C[N+]([C@@H]2O[C@H](COP(=O)([O-])OP(=O)([O-])OC[C@H]3O[C@@H](N4C=NC5=C4N=CN=C5N)[C@H](OP(=O)([O-])[O-])[C@@H]3O)[C@@H](O)[C@H]2O)=C1>>O=C([O-])C(=O)CC1=CN=CN1.NC(=O)C1=CN([C@@H]2O[C@H](COP(=O)([O-])OP(=O)([O-])OC[C@H]3O[C@@H](N4C=NC5=C4N=CN=C5N)[C@H](OP(=O)([O-])[O-])[C@@H]3O)[C@@H](O)[C@H]2O)C=CC1.[H+]
Status: approved, chemically balanced.
Cross-references: MetaCyc IMILACTDEHYDROG-RXN; KEGG R04186

Literature: PMID:4303364, PMID:4237631
